HSF1-YWHAE complex

Organism: Homo sapiens

Subunits
Heat shock factor protein 1 (HSF1, UniProt Q00613). DNA-binding protein that specifically binds heat shock promoter elements (HSE) and activates transcription. In higher eukaryotes, HSF is unable to bind to the HSE unless the cells are heat shocked.
14-3-3 protein epsilon (YWHAE, UniProt P62258). Adapter protein implicated in the regulation of a large spectrum of both general and specialized signaling pathways. Binds to a large number of partners, usually by recognition of a phosphoserine or phosphothreonine motif. Binding generally results in the modulation of the activity of the binding partner.